MNXR202307: reaction in the MetaNetX namespace

Reaction: plasmodiophorol A (MNXM1130461) + H2O (WATER) = plasmodiophorol C (MNXM1130463)
Mass and charge balanced.
Compounds:
- plasmodiophorol A (MNXM1130461; chebi:194366), C18H29O4, charge -1, SMILES CC[C@H](O)[C@@H]1C[C@@H]2O[C@@H]2[C@H]1/C=C\CCCCCCCC(=O)[O-]
- H2O (WATER; mnx:WATER), H2O, charge 0, SMILES [H]O[H]
- plasmodiophorol C (MNXM1130463; chebi:194368), C18H31O5, charge -1, SMILES CC[C@H](O)[C@@H]1C[C@@H](O)[C@H](O)[C@H]1/C=C\CCCCCCCC(=O)[O-]

The same reaction in each source database:
- Rhea 75611: plasmodiophorol A + H2O = plasmodiophorol C
